RUNX3: innate immunity interactions
Curated in InnateDB. Organism: Homo sapiens.

RUNX3 physically associates with GSDMA promoter (physical association; RUNX3 DNA). electrophoretic mobility shift assay, gastric cancer cell line, PMID 17471240
RUNX3 physically associates with KIR2DL3 (physical association; RUNX3 DNA, KIR2DL3 DNA). electrophoretic mobility supershift assay, natural killer cell, peripheral blood mononuclear cell, PMID 15778373
RUNX3 physically associates with KIR2DL4 (physical association; RUNX3 DNA, KIR2DL4 DNA). electrophoretic mobility supershift assay, natural killer cell, peripheral blood mononuclear cell, PMID 15778373
RUNX3 physically associates with KIR2DL4 promoter (physical association; RUNX3 DNA, KIR2DL4 DNA). electrophoretic mobility supershift assay, natural killer cell, acute lymphoblastic leukemia cell line, PMID 22467658
RUNX3 physically associates with KIR3DL1 promoter (physical association; RUNX3 DNA). electrophoretic mobility supershift assay, natural killer cell, acute lymphoblastic leukemia cell line, PMID 22467658
TBX21 (T-bet) physically associates with the RUNX3 gene (physical association; RUNX3 DNA). chromatin immunoprecipitation assay, T-helper 1 cell, peripheral blood, PMID 23232398